MTMR4 (Homo sapiens): relations recorded in Comparative Toxicogenomics Database
Gene-to-gene relations here were derived automatically, often by joining two papers through a shared chemical. They need not mean that one gene acts on the other.

MTMR4 has its expression controlled by PPARG [PMID 16197558].
MTMR4 is affected by 8-Br-cAMP [PMID 20147733]; Copper [PMID 20971185]; Enterolactone [PMID 19167446]; FR900359 [PMID 37730182]; O-methyleugenol [PMID 32234424]; acrolein [PMID 32699268]; aflatoxin B1 [PMID 20106945, 22100608, 27153756]; all-trans-retinoic acid [PMID 33167477]; alpha-pinene [PMID 32699268]; aristolochic acid A [PMID 33212167]; benzo[a]pyrene [PMID 22316170, 32234424]; bisphenol A [PMID 29275510, 30816183, 32528016, 34947998]; ciglitazone [PMID 16197558]; cisplatin [PMID 27392435, 27594783]; cobalt dichloride [PMID 19376846]; coumestrol [PMID 19167446]; cyclosporin A [PMID 19770486, 20106945]; ethyl methanesulfonate [PMID 23649840]; formaldehyde [PMID 23649840]; glycidyl methacrylate [PMID 36641056]; hydralazine [PMID 17183730]; hydrogen peroxide [PMID 21179406]; leflunomide [PMID 28988120]; methyl methanesulfonate [PMID 23649840]; ozone [PMID 32699268].
MTMR4 is affected by paracetamol [PMID 21420995, 29067470, 33387578]; perfluorononanoic acid [PMID 32588087]; quercetin [PMID 21632981]; silicon dioxide [PMID 23806026]; sodium arsenite [PMID 28595984, 34032870]; valproic acid [PMID 17183730, 17292431, 25979313, 28001369, 29154799]; volatile organic compound [PMID 32699268].